Regulon: YxeR regulon
Species: Oenococcus oeni PSU-1
Database: RegPrecise 3
Biological process: Antibiotic resistance
Regulator family: TetR
Regulator locus tag: OEOE_0733
Regulog: YxeR - Lactobacillaceae
Regulator type: Transcription factor
Regulation mode: repressor
Size: 3 genes in 1 operons
Method: comparative genomics reconstruction; positions are relative to the first gene's start codon

Regulated operons:
- yxeR-yxeA-yxeB. Sites: AAATTGACGCCGTGTCACCAT at -72 (score 3.6); TTAGTGACGTGGTGTCACTTA at -35 (score 4.9). Genes: yxeR (OEOE_0733): Predicted antibiotic resistance transcriptional reguator, TetR family; yxeA (OEOE_0734): Predicted antimicrobial peptide transporter, permease protein; yxeB (OEOE_0735): Predicted antimicrobial peptide transporter, ATP-binding protein.
